L-arginine biosynthesis in Candida tropicalis (strain ATCC MYA-3404 / T1) (Yeast)

Class: Amino-acid biosynthesis

Sub-pathway: L-ornithine and N-acetyl-L-glutamate from L-glutamate and N(2)-acetyl-L-ornithine (cyclic)
Step 1 of 1: Arginine biosynthesis bifunctional protein ArgJ, mitochondrial, gene CTRG_05048, UniProt C5MG55, EC 2.3.1.35, 2.3.1.1
  N(2)-acetyl-L-ornithine + L-glutamate = N-acetyl-L-glutamate + L-ornithine [RHEA:15349]
  L-glutamate + acetyl-CoA = N-acetyl-L-glutamate + CoA + H(+) [RHEA:24292]
  Location: Mitochondrion matrix
  Evidence for the pathway: by sequence model

Sub-pathway: N(2)-acetyl-L-ornithine from L-glutamate
Step 1 of 4: Arginine biosynthesis bifunctional protein ArgJ, mitochondrial, gene CTRG_05048, UniProt C5MG55, EC 2.3.1.35, 2.3.1.1
  N(2)-acetyl-L-ornithine + L-glutamate = N-acetyl-L-glutamate + L-ornithine [RHEA:15349]
  L-glutamate + acetyl-CoA = N-acetyl-L-glutamate + CoA + H(+) [RHEA:24292]
  Location: Mitochondrion matrix
  Evidence for the pathway: by sequence model
